Does Gadolinium Deposition Lead to Metabolite Alteration in the Dentate Nucleus? An MRS Study in Patients with MS
Does Gadolinium Deposition Lead to Metabolite Alteration in the Dentate Nucleus? An MRS Study in Patients with MS. M. Mohammadzadeh, et al. AJNR Am J Neuroradiol. 2022 Oct;43(10):1403-1410. PMC9575534, F3

The astrocyte-neuron lactate shuttle and glutamate-glutamine cycles. After traveling through the endothelial cells, glucose (Glc) enters the astrocytes via Glc transporter 1 (GlcT1). It is metabolized to pyruvate and then lactate by lactate dehydrogenase (LDH5). The lactate is carried outside the astrocyte and inside the neuron via the monocarboxylate transporters (MCTs). The lactate inside the neuron is metabolized in the oxygen pathway. Glutamate (Glu) molecules released from presynaptic neurons are transported into the astrocytes through Na+-dependent channels. In astrocytes, the Glu is transformed into Glutamine (Gln) or α-ketoglutarate to perform oxygen metabolism in the Krebs cycle. ATP indicates adenosine triphosphate; ADP, adenosine di-phosphate; P, phosphate; GluR, glutamate receptor; OH/HCO3, hydroxide/bicarbonate; K+, potassium; GLT, glutamate transporter; PGK, phosphoglycerate kinase; ATPase, adenosine triphosphatase.
